Operon: tonB
Species: Escherichia coli K-12 MG1655
Database: RegulonDB 14.5
Location: 1311089-1311808, forward strand
Promoter sequences: the transcription start is the capital letter

Genes in order:
1. tonB (b1252): Ton complex subunit TonB

Transcription units:
- tonB, from promoter tonBp (sigma70), start -35 from tonB, sequence ttcactgatcctgatcgtcttgccttattgaatatgattgctatttgcatttaaaatcgaGacctggtttttctactgaaa; activated by [2Fe-2S] cluster; repressed by [2Fe-2S] cluster; ends at a mapped terminator. Strong evidence, PMID 6310567, 8022270, 31586033.
